Pathway figure: Molecular interplay between estrogen, EGF, and Notch signaling pathways in FTEC ciliogenesis
Paper: Estrogen and EGFR Pathways Regulate Notch Signaling in Opposing Directions for Multi-Ciliogenesis in the Fallopian Tube. Maobi Zhu, et al. Cells. 2019 Aug;8(8):933. PMC6721734, F6
Candidate Homo sapiens genes, from OCR of the figure and alias matching: DLL1, FOXJ1, EGFR, EGF
Candidate Mus musculus genes, from OCR of the figure and alias matching: Dll1, Foxj1, Egfr, Egf

Caption: Molecular interplay between estrogen, EGF, and Notch signaling pathways in FTEC ciliogenesis. This schematic view illustrates the role of estrogen in multiple ciliogenesis of motile cilia. First, the activation of ERβ by estrogen suppresses DLL1, leading to the downregulation of Notch signaling in ciliating cells. FOXJ1 is a master regulator of multiple ciliogenesis, which is indirectly inhibited by Notch pathway. Therefore, inhibition of Notch pathway by estrogen facilitates the ciliogenesis of motile cilia. While there is no definitive evidence in this study, the possibility still exists that ERβ directly induces FOXJ1. Second, EGFR-MEK-ERK pathway stimulate Notch signal to maintain a proliferative state or induce differentiation into other cell types. Treatments with gefitinib or DAPT respectively suppress EGF and NOTCH pathway, and consequently induce ciliogenesis. There are several other pathways acting on the NOTCH gene. Ciliogenesis is established on the balance of many signaling machinery such as hormones, growth factors, and cell-to-cell communication.
